ribosome biogenesis protein MAK21
KEGG ortholog K14832
Symbol: MAK21, NOC1, CEBPZ

## Functional classification
- KEGG Orthology (KO) > Brite Hierarchies > Protein families: genetic information processing > Ribosome biogenesis
- Ribosome biogenesis > Eukaryotic type > Pre-60S particles > Other pre-60S particles

## Genes in model organisms
- Homo sapiens (human): CEBPZ
- Mus musculus (house mouse): Cebpz
- Drosophila melanogaster (fruit fly): Noc1
- Caenorhabditis elegans (nematode): F23B12.7
- Saccharomyces cerevisiae (budding yeast): MAK21
- Arabidopsis thaliana (thale cress): EDA25
- Rattus norvegicus (rat): Cebpz
- Danio rerio (zebrafish): cebpz
- Schizosaccharomyces pombe (fission yeast): noc1
- Oryza sativa japonica (Japanese rice): 4346414

## References
- Milkereit P et al. Maturation and intranuclear transport of pre-ribosomes requires Noc proteins. Cell 105:499-509 (2001) doi:10.1016/S0092-8674(01)00358-0
